Organism: Homo sapiens
Source: HPA subcellular, main location

Members (23):
1. ATP12A, AVEN, CALD1, CD274, CDC42EP3, DBN1, DDR2, DMWD, EQTN, ERVFRD-1, FCHSD2, FILIP1, LIMA1, LRRFIP2, MACF1, MYH9, NEXN, PARVB, PPP1R12B, SCNN1D, SEPTIN3, TMEM63B, TNFRSF10D

Category: Actin filaments;Plasma membrane